Relations between molecules in a Homo sapiens pathway from PathBank.
These relations were computed from reaction records, so a cited paper may support only one of the underlying steps.

Each of CACNA1A, CACNB1, CHRNA4, CHRNB2, GRIN1, GRIN2A, ORAI1 controls transport of the chemical calcium(2+) [PMID 1309948, 2457808, 2844759, 5961668, 6218823, 8107964 and 49 more].
Each of CACNA1C, CACNA2D2 controls transport of the chemical calcium(2+) [PMID 1309948, 2457808, 2844759, 5961668, 6218823, 7641683 and 63 more].
Each of CACNA1G, CACNA1H, GRIN3A, KCNQ2, KCNQ3, KCNQ4, KCNQ5 controls transport of the chemical calcium(2+).
Found in complexes with one another: NFATC1, NFATC2, NFATC3, NFATC4.
Found in complexes with one another: CALM1, CALM2, CALM3.
Found in complexes with one another: PPP3CA, PPP3CB, PPP3CC [PMID 12809556].
Found in complexes with one another: CD79A, CD79B [PMID 12461567].
Found in complexes with one another: FOS, JUN [PMID 7816143, 8628277, 9334186, 9443941, 9510247, 9732876 and 8 more].
Found in complexes with one another: GRB2, SOS1 [PMID 8112292, 9489702, 9716598, 11071869, 11377828, 11777939 and 6 more].
Found in complexes with one another: PRKCA, PRKCB.
BLNK interacts with LYN [PMID 21822214]; SYK [PMID 10981967, 18369315, 21482705, 21822214].
BTK interacts with SYK [PMID 10427990, 11226282].
Each of CALM1, CALM2, CALM3 interacts with PPP3CA, PPP3CC [PMID 33961781, 35271311]; PPP3CB [PMID 27880917, 33961781, 35271311].
CD79A interacts with LYN [PMID 1506682, 8183901, 9531288].
CD79B interacts with LYN [PMID 9531288].
ELK1 interacts with PRKCA, PRKCB.
FOS interacts with JUN [PMID 2119000, 7816143, 8380166, 8397339, 8440710, 8617242 and 49 more]; MAPK3 [PMID 16123044]; MAPK8, ORAI1.
GRB2 interacts with HRAS [PMID 11352655, 30442766]; SHC1 [PMID 7505797, 7514169, 7515480, 7516467, 7524086, 7529871 and 115 more].
HRAS interacts with RAF1 [PMID 7523381, 7862125, 7969158, 8332187, 8332195, 8530446 and 49 more]; SOS1 [PMID 9447984, 9690470, 11560935, 12628188, 15507210, 17084389 and 5 more].
JUN interacts with MAPK3 [PMID 1922387, 14676207]; MAPK8 [PMID 7527398, 8001819, 8137421, 8586671, 8621542, 8654373 and 78 more]; ORAI1.
LYN interacts with SYK [PMID 7831290, 8666899, 10469124, 19285079].
MAP2K1 interacts with MAPK3 [PMID 8226933, 8626767, 9006895, 9733512, 10748187, 11134045 and 4 more]; RAF1 [PMID 1326789, 7527398, 8413257, 8621729, 9311917, 9677429 and 28 more].
MAP3K1 interacts with MAPK8 [PMID 9405400, 12228228, 14500727, 15299005, 21152872, 25241761]; ORAI1; RAC1 [PMID 9305638].
NFATC1 interacts with PPP3CA [PMID 23468591, 24954618, 28514442, 33961781]; PPP3CB; PPP3CC [PMID 26186194, 28514442, 33961781].
NFATC2 interacts with PPP3CA [PMID 24954618]; PPP3CB [PMID 8631904, 9660947]; PPP3CC.
NFATC3 interacts with PPP3CA, PPP3CB, PPP3CC.
NFATC4 interacts with PPP3CA, PPP3CC [PMID 26186194, 28514442, 33961781]; PPP3CB.
PLCG1 interacts with SYK [PMID 7831290, 8657103, 8885868].
RAC1 interacts with VAV1 [PMID 10727406, 11287617, 16397238, 17145773, 18511940, 32203420].
SHC1 interacts with SOS1 [PMID 7520523, 7559490, 7760801, 8021500, 8235613, 8490966 and 16 more]; SYK [PMID 10482988, 32814053].
SYK interacts with VAV1 [PMID 8900182, 8986718, 10092764, 11262396, 11331248, 12771181].

Genes (49): BLNK, BTK, CACNA1A, CACNA1C, CACNA1G, CACNA1H, CACNA2D2, CACNB1, CALM1, CALM2, CALM3, CD79A, CD79B, CHRNA4, CHRNB2, ELK1, FOS, GRB2, GRIN1, GRIN2A, GRIN3A, HRAS, JUN, KCNQ2, KCNQ3, KCNQ4, KCNQ5, LYN, MAP2K1, MAP3K1, MAPK3, MAPK8, NFATC1, NFATC2, NFATC3, NFATC4, ORAI1, PLCG1, PPP3CA, PPP3CB, PPP3CC, PRKCA, PRKCB, RAC1, RAF1, SHC1, SOS1, SYK, VAV1
Small molecules (1): calcium(2+)

Pathway: BCR Signaling Pathway